Compound: Protein N6-(lipoyl)lysine
KEGG compound C16237
Also called: [Lipoyl-carrier protein]-N6-(lipoyl)lysine

[Properties]
- Formula: C8H14NOS2R

[Reactions]
- Lipoyl-[acp] + [Lipoyl-carrier protein]-L-lysine <=> Protein N6-(lipoyl)lysine + Acyl-carrier protein (R07769, EC 2.3.1.181)
- Lipoyl-AMP + [Lipoyl-carrier protein]-L-lysine <=> Protein N6-(lipoyl)lysine + AMP (R07771, EC 6.3.1.20)
- [Protein]-N6-[(R)-dihydrolipoyl]-L-lysine + NAD+ <=> Protein N6-(lipoyl)lysine + NADH + H+ (R08550, EC 1.8.1.4)
- ATP + (R)-Lipoate + [Lipoyl-carrier protein]-L-lysine <=> Protein N6-(lipoyl)lysine + AMP + Diphosphate (R11143, EC 6.3.1.20)
- [Protein]-N6-[(R)-dihydrolipoyl]-L-lysine + ROOH <=> Protein N6-(lipoyl)lysine + H2O + ROH (R12602, EC 1.11.1.28)
- 4-Methyl-2-oxopentanoate + Malonyl-[acyl-carrier protein] + Protein N6-(lipoyl)lysine <=> 5-Methyl-3-oxohexanoyl-[acyl-carrier-protein] + [Protein]-N6-[(R)-dihydrolipoyl]-L-lysine + 2 CO2 (R13437, EC 2.3.1.328)
- [Protein]-S-sulfanyl-L-cysteine + 2 Protein N6-(lipoyl)lysine + 3 H2O <=> [Protein]-L-cysteine + 2 [Protein]-N6-[(R)-dihydrolipoyl]-L-lysine + Sulfite (R13542, EC 1.8.4.17)

[Comment]
- Generic compound in reaction hierarchy
- R = E2 subunit of oxo-acid dehydrogenase complexes or H protein

[Cross-references]
- PubChem: 47205545
